A lipid-related gene of Rattus norvegicus (LIPID MAPS Proteome Database).

GO function: sphingomyelin phosphodiesterase activity (IEA)
GO process: sphingomyelin catabolic process (IEA)
GO component: extracellular space (IEA); extracellular vesicular exosome (IEA)
Domains: Acid sphingomyelinase-like phosphodiesterase, predicted; Calcineurin-like phosphoesterase domain, apaH type; Metallo-dependent phosphatase-like

This is Smpdl3b, sphingomyelin phosphodiesterase, acid-like 3B (Rattus norvegicus).